light-harvesting complex II chlorophyll a/b binding protein 4
KEGG ortholog K08915
Symbol: LHCB4

Pathways:
- Photosynthesis - antenna proteins (map00196)
- Metabolic pathways (map01100)

Functional classification:
- KEGG Orthology (KO) > Brite Hierarchies > Protein families: metabolism > Photosynthesis proteins
- Photosynthesis proteins > Antenna proteins > Light-harvesting chlorophyll-protein complex (LHC) - Plant, Green alga [OT] > LHCII

Genes in model organisms:
- Arabidopsis thaliana (thale cress): LHCB4.3, LHCB4.2, LHCB4.1
- Oryza sativa japonica (Japanese rice): RCABP69

References:
- Teramoto H et al. Identification of Lhcb gene family encoding the light-harvesting chlorophyll-a/b proteins of photosystem II in Chlamydomonas reinhardtii. Plant Cell Physiol 42:849-56 (2001) doi:10.1093/pcp/pce115
